D-alanine biosynthesis in Neisseria meningitidis serogroup A / serotype 4A (strain DSM 15465 / Z2491)

Class: Amino-acid biosynthesis

Sub-pathway: D-alanine from L-alanine
Step 1 of 1: Alanine racemase, gene alr (NMA1906), UniProt Q9JTA6, EC 5.1.1.1
  L-alanine = D-alanine [RHEA:20249]
  Cofactors: pyridoxal 5'-phosphate
  Evidence for the pathway: by sequence model
